Organism: Mus musculus

Receptors in cell-cell communication lists:
1. Cxcr4 (C-X-C chemokine receptor type 4): listed by ConnectomeDB2025; inferred from the human pair; PMID 20802527
2. Tlr2 (Toll-like receptor 2): listed by ConnectomeDB2025; inferred from the human pair; PMID 20802527
3. Tlr4 (Toll-like receptor 4): listed by ConnectomeDB2025; inferred from the human pair; PMID 20802527
4. Tlr5 (Toll-like receptor 5): listed by ConnectomeDB2025; inferred from the human pair; PMID 20802527
5. Tlr6 (Toll-like receptor 6): listed by ConnectomeDB2025; inferred from the human pair; PMID 20802527

Ligand: Sbpl